De-coding genetic risk variants in type 1 diabetes
De-coding genetic risk variants in type 1 diabetes. Melanie R Shapiro, et al. Immunol Cell Biol. ;99(5):496-508. PMC8119379, F2

Coding gene variants converge on signaling and activation pathways to impact autoimmunity. (a) Disruption of FUT2 function and the resulting lack of ABO blood group antigen secretion in the intestinal mucosa can result in impaired barrier function and immunity by increasing susceptibility to some viral infections and altering microbiome composition as well as the microbial metabolites (such as short-chain fatty acids). IFIH1 variants may augment innate responses against enteroviruses. (b) Antiviral or other pro-inflammatory responses in the gut may result in trafficking of APCs to the pancreatic lymph node (pLN), where autoantigen-specific T cells are activated. (c) Activation and function of autoreactive T cells may be exacerbated by T1D-risk variants expressed either in the APC or in the T cell itself. The risk variant of PTPN22 (LYP) abolishes CSK binding, which could result in decreased phosphatase activity and increased TCR signaling. The CTLA4 risk variant results in reduced CTLA4 expression on the T-cell surface, reducing regulation of T-cell activation. Variants in co-stimulatory molecules CD226 and SIRPγ may contribute to pro-inflammatory T-cell skewing by promoting activation of the MAPK/ERK pathway and enhancing the production of inflammatory and cytotoxic molecules, respectively. Treg function may be negatively impacted by a UBASH3A variant, which inhibits NFκB activation and downstream IL-2 production. APCs may contribute to the generation of this pro-inflammatory milieu, as altered LNK function results in enhanced NOD2 signaling, activation of NFκB and production of IL-6 and IL-1β. APC peptide repertoire for presentation may be influenced by a CTSH variant. Variants in TYK2 and IFIH1 may also contribute to innate inflammation through increased induction of IFN stimulated genes (ISGs). (d) Genetic variants may impact β-cell susceptibility to death via sensing of viral or self dsRNA in the case of IFIH1, while a variant within CTSH seems to play a role in TLR3 activation, downstream IFN production and susceptibility to cytokine-induced damage. T1D-associated TYK2 variants may enhance β-cell expression of ISGs, including MHC I and CXCL10. Created with BioRender.

Candidate Homo sapiens genes, from OCR of the figure and alias matching: FUT2, CXCL10, ABO, IFNAR1, IFNAR2, TYK2, STAT1, JAK1, IRF3, CD80, CBL, IL18, APC, UBASH3A, NOD2, ZAP70, LCK, CD4, CTSH, PDK1, CD226, CD47, PLN, SIRPA, IL2, GZMB, IFNG, TLR3
Candidate Mus musculus genes, from OCR of the figure and alias matching: Ifna, Fut2, Cxcl10, Abo, Ifnar1, Ifnar2, Tyk2, Stat1, Jak1, Irf3, Cd80, Cbl, Il18, Apc, Ubash3a, Nod2, Zap70, Lck, Cd4, Ctsh, ras, Pdk1, Cd226, Cd47, Pln, Sirpa, Il2, Gzmb, Ifng, Tlr3
